SYT16 (Homo sapiens): relations recorded in Comparative Toxicogenomics Database
Pathway Commons computed the links between genes from records about chemicals. Many just mean that two genes share a chemical or a treatment in the cited papers.

SYT16 is affected by CGP 52608 [PMID 28238834]; S-(1,2-dichlorovinyl)-L-cysteine [PMID 35811015]; benzo[a]pyrene [PMID 23735875, 27901495, 32234424]; bis(2-ethylhexyl) phthalate [PMID 31163220]; diallyl trisulfide [PMID 34995734]; iron dichloride [PMID 35984750]; lipopolysaccharide [PMID 35811015]; progesterone [PMID 20864642, 21795739].
SYT16 is in a complex with RORA.